formaldehyde oxidation II (glutathione-dependent)

Organism: Arabidopsis thaliana
Source: AraCyc PMN 17

Identifier: PWY-1801
Pathway class: Formaldehyde Oxidation
References: PMID 11888210, 8944774, 17087842, 11073907

Summary:
Supporting evidence for this pathway in Arabidopsis thaliana col: Enzyme(s) that catalyzes one or more of the key reactions in this pathway were predicted in Arabidopsis thaliana col. Summary from MetaCyc: General Background The detoxification of the highly toxic formaldehyde is a major biochemical necessity for most life forms. In the case of methylotrophic bacteria, formaldehyde is not just a toxic compound, but also a central intermediate. It has been suggested that the formaldehyde concentration in the cytoplasm of a methylotroph would rise to 100mM in less than 1 minute if formaldehyde consumption would stop [PMID 11073907]. Several different pathways for Formaldehyde Oxidation are known in bacteria, encoded by unrelated or distantly related genes. About This Pathway Perhaps the best characterized is the pathway involving NAD- and glutathione-dependent formaldehyde dehydrogenase (GSH-FDH) and S-formylglutathione hydrolase (FGH). GSH-FDH enzymes are a well studied class of the alcohol dehydrogenase protein family (class III ADH ) [PMID 1872853] that have been discovered in both prokaryotes and eukaryotes. Unlike many alcohol dehydrogenase enzymes, GSH-FDH do not exhibit appreciable activity with short aliphatic alcohols. Instead, GSH-FDH enzymes catalyze the NAD-dependent oxidation of long-chain alcohols or hydroxylated fatty acids. Specifically, S-(hydroxymethyl)glutathione (HMGSH), an adduct formed spontaneously by glutathione (GSH) and formaldehyde (HCHO), is both the preferred in vitro and presumed in vivo substrate for GSHFDH enzymes. Even though it is formed spontaneously, in certain bacteria S-(hydroxymethyl)glutathione production is accelerated by a dedicated enzyme, S-(hydroxymethyl)glutathione synthase [PMID 8631716, 8892832, 11173978, 12904537, 7798140, 12196016].

Reaction steps:
1. formaldehyde + glutathione => S-(hydroxymethyl)glutathione (EC 4.4.1.22; RXN-2961; spontaneous)
2. S-(hydroxymethyl)glutathione + NAD(P)+ => S-formylglutathione + NAD(P)H + H+ (EC 1.1.1.284; RXN-2962)
   enzyme: S-(hydroxymethyl)glutathione dehydrogenase, encoded by AT5G43940; evidence: PMID 18326829. Note: Glutathione-dependent formaldehyde dehydrogenase (GS-FDH) belongs to the family of class III alcohol dehydrogenases. Glutathione and formaldehyde combine non-enzymatically to form hydroxymethylglutathione, the true substrate of the GS-FDH catalyzed reaction (represented by two reactions below). This enzyme catalyzes the first step in a formaldehyde detoxification pathway. It has also been shown that this enzyme has S-nitrosoglutathione reductase activity [PMID 18326829].
3. S-formylglutathione + H2O => H+ + formate + glutathione (EC 3.1.2.12; S-FORMYLGLUTATHIONE-HYDROLASE-RXN)
   enzyme: S-formylglutathione hydrolase, encoded by AT2G41530; evidence: PMID 11888210. Note: This protein is believed to act as a homodimer with a molecular mass of ~66 kD (~31 kD per monomer) [PMID 11888210].

Genes (2): HOT5, SFGH
